2-amino-4-phenyl-8-pyrrolidin-1-ylmethylindeno(1,2-d)pyrimidin-5-one
organism not stated, Comparative Toxicogenomics Database, MeSH C562225

Interactions in context:
- 2-amino-4-phenyl-8-pyrrolidin-1-ylmethylindeno(1,2-d)pyrimidin-5-one binds to and results in decreased activity of ADORA1 protein (PMID 21667953)
- 2-amino-4-phenyl-8-pyrrolidin-1-ylmethylindeno(1,2-d)pyrimidin-5-one binds to and results in decreased activity of ADORA2A protein (PMID 21667953)
